Organism: Mus musculus
Assembly: Heterodimer

Components:
1. Rxrb (Retinoic acid receptor RXR-beta, UniProt P28704), 1 copy
2. Vdr (Vitamin D3 receptor, UniProt P48281), 1 copy

Ligands: calcitriol (1-alpha-25-Dihydroxyvitamin D3) (CHEBI:17823)
Evidence: biological system reconstruction evidence based on homology evidence used in manual assertion (ECO:0005610)
References: PMID 15225774, PMID 27184385

Complex: RXRbeta-VDR nuclear hormone receptor complex
Complex Portal accession: CPX-872
Also called: NR2B2-NR1I1 complex; RXRbeta-VDR retinoic acid receptor complex

Member of the nuclear receptor family of ligand-regulated transcription factor complexes controlling the expression of numerous genes with a role in cellular differentiation, proliferation and apoptosis. The Vitamin D receptor (Vdr) mediates the transcriptional effects of Vitamin D and plays a central role in calcium homeostasis. The 9-cis retinoic acid receptor (retinoid X receptor, RXR) is an important member of the nuclear receptor family because it forms heterodimers with many other receptors, including the all-trans retinoic acid receptor (RAR). Receptors bind to hormone response elements (HREs) via their DNA-binding domains (DBD) and contain a C-terminal ligand-binding domain (LBD) that binds the hormone. Unliganded Vdr can occupy its response elements as a homodimer. Rxrb-Vdr is a non-permissive receptor that cannot be activated by an RXR agonist but only by an agonist of the dominant partner receptor, Vdr. Upon binding of ligand, Vdr forms a heterodimer with Rxra through their LBDs and binds to Vitamin D response elements. The ligand for Rxrb, 9-cis retinoic acid, has the opposite effect of destabilizing the heterodimeric-DNA complex.

Properties: All RXR heterodimers cooperatively bind response elements composed of two hexameric half-sites arranged in a direct repeat configuration with characteristic inter-half-site spacings of 1-5 base-pairs (known as DR1-DR5, respectively), giving the complex specificity for a 12-mer motif. DR motifs are asymmetric and can be read in one direction only. RXR-Vdr complexes preferentially bind DR3. RXR and partner NR first dimerize, then bind to the DNA which involves polar functional groups in the minor grooves of DNA, as well as a well-ordered hydration spine associating with the DNA structure. A minor groove compression at the protein-protein junction is also electrostatically favorable.

Gene Ontology: vitamin D response element binding (GO:0070644); calcitriol binding (GO:1902098); positive regulation of vitamin D receptor signaling pathway (GO:0070564); mRNA transcription from RNA polymerase II promoter (GO:0042789); RNA polymerase II transcription factor complex (GO:0090575); positive regulation of bone mineralization (GO:0030501); positive regulation of transcription from RNA polymerase II promoter (GO:0045944); DNA-binding transcription factor activity, RNA polymerase II-specific (GO:0000981)